# 3,8-divinyl chlorophyllide a/chlorophyllide a reductase subunit X
KEGG ortholog K11333
Symbol: bchX
EC: 1.3.7.14, 1.3.7.15

Reactions catalysed
* Chlorophyllide + 2 Reduced ferredoxin + ATP + H2O + 2 H+ <=> 3-Vinylbacteriochlorophyllide a + 2 Oxidized ferredoxin + ADP + Orthophosphate (R09053)
* 3-Hydroxyethylchlorophyllide a + 2 Reduced ferredoxin + ATP + H2O + 2 H+ <=> 3-Hydroxyethylbacteriochlorophyllide a + 2 Oxidized ferredoxin + ADP + Orthophosphate (R09060)

Pathways
* Porphyrin metabolism (map00860)
* Biosynthesis of secondary metabolites (map01110)

Functional classification
* Enzymes > 1. Oxidoreductases > 1.3  Acting on the CH-CH group of donors > 1.3.7  With an iron-sulfur protein as acceptor > 1.3.7.14  3,8-divinyl chlorophyllide a reductase
* Enzymes > 1. Oxidoreductases > 1.3  Acting on the CH-CH group of donors > 1.3.7  With an iron-sulfur protein as acceptor > 1.3.7.15  chlorophyllide a reductase

References
* Kim EJ et al. Superoxide generation by chlorophyllide a reductase of Rhodobacter sphaeroides. J Biol Chem 283:3718-30 (2008) doi:10.1074/jbc.M707774200
* Nomata J et al. A second nitrogenase-like enzyme for bacteriochlorophyll biosynthesis: reconstitution of chlorophyllide a reductase with purified X-protein (BchX) and YZ-protein (BchY-BchZ) from Rhodobacter capsulatus. J Biol Chem 281:15021-8 (2006) doi:10.1074/jbc.M601750200
* Tsukatani Y et al. An unexpectedly branched biosynthetic pathway for bacteriochlorophyll b capable of absorbing near-infrared light. Sci Rep 3:1217 (2013) doi:10.1038/srep01217
